UMP biosynthesis via salvage pathway in Shewanella sp. (strain W3-18-1)

Class: Pyrimidine metabolism

Sub-pathway: UMP from uracil
Step 1 of 1: Uracil phosphoribosyltransferase, gene upp (Sputw3181_2425), UniProt A1RKQ4, EC 2.4.2.9
  UMP + diphosphate = 5-phospho-alpha-D-ribose 1-diphosphate + uracil [RHEA:13017]
  Cofactors: Mg(2+)
  Regulation: Allosterically activated by GTP.
  Evidence for the pathway: by sequence model

Sub-pathway: UMP from uridine
Step 1 of 1: Uridine kinase, gene udk (Sputw3181_1791), UniProt A1RIY2, EC 2.7.1.48
  uridine + ATP = UMP + ADP + H(+) [RHEA:16825]
  cytidine + ATP = CMP + ADP + H(+) [RHEA:24674]
  Location: Cytoplasm
  Evidence for the pathway: by sequence model
